EC 2.3.2.12: peptidyltransferase

Reaction catalysed:
- peptidyl-tRNA1 + aminoacyl-tRNA2 = tRNA1 + peptidyl(aminoacyl-tRNA2)
Comments:
- The enzyme is a ribozyme.
- Two non-equivlant ribonucleoprotein subunits operate in non-concerted fashion in peptide elongation.
- The small subunit forms the mRNA-binding machinery and decoding center, the large subunit performs the main ribosomal catalytic function in the peptidyl-transferase center.
Class: Transferases (EC 2.-.-.-) > Acyltransferases (EC 2.3.-.-) > Aminoacyltransferases (EC 2.3.2.-)
